Pathway figure: Transcriptomic Analysis Provides Insights into Candidate Genes and Molecular Pathways Involved in Growth of Mytilus coruscus Larvae
Paper: Transcriptomic Analysis Provides Insights into Candidate Genes and Molecular Pathways Involved in Growth of Mytilus coruscus Larvae. Minhui Xu, et al. Int J Mol Sci. 2024 Feb;25(3). PMC10855951, F5
Text mining of the figure suggests these Homo sapiens genes: SMO, KIF3A, KIF7, SUFU, GLI3, GLI2, E2F4, SMAD2, SMAD3, SMAD4

Caption: Molecular pathways identified in the KEGG analysis, including TGF-β signaling pathway, and Hedgehog signaling pathway
